Reaction: 3-oxo-(13Z,16Z,19Z)-docosatrienoyl-CoA + H(+) + NADPH = NADP(+) + 3(S)-Hydroxy-Docosa-13,16,19-All-Cis-Trienoyl Coenzyme A
Mass and charge balanced.
Compounds:
- 3-oxo-(13Z,16Z,19Z)-docosatrienoyl-CoA (MNXM1103998; chebi:74329), C43H66N7O18P3S, charge -4, SMILES CC/C=C\C/C=C\C/C=C\CCCCCCCCCC(=O)CC(=O)SCCNC(=O)CCNC(=O)[C@H](O)C(C)(C)COP(=O)([O-])OP(=O)([O-])OC[C@H]1O[C@@H](N2C=NC3=C2N=CN=C3N)[C@H](O)[C@@H]1OP(=O)([O-])[O-]
- H(+) (MNXM1; mnx:PROTON), H, charge 1, SMILES [H+]
- NADPH (MNXM738702; chebi:57783), C21H26N7O17P3, charge -4, SMILES NC(=O)C1=CN([C@@H]2O[C@H](COP(=O)([O-])OP(=O)([O-])OC[C@H]3O[C@@H](N4C=NC5=C4N=CN=C5N)[C@H](OP(=O)([O-])[O-])[C@@H]3O)[C@@H](O)[C@H]2O)C=CC1
- NADP(+) (MNXM5; chebi:58349), C21H25N7O17P3, charge -3, SMILES NC(=O)C1=CC=C[N+]([C@@H]2O[C@H](COP(=O)([O-])OP(=O)([O-])OC[C@H]3O[C@@H](N4C=NC5=C4N=CN=C5N)[C@H](OP(=O)([O-])[O-])[C@@H]3O)[C@@H](O)[C@H]2O)=C1
- 3(S)-Hydroxy-Docosa-13,16,19-All-Cis-Trienoyl Coenzyme A (MNXM744535; biggM:M00712), C43H68N7O18P3S, charge -4, SMILES CCC=CC/C=C\C/C=C\CCCCCCCCC[C@H](O)CC(=O)SCCNC(=O)CCNC(=O)[C@H](O)C(C)(C)COP(=O)([O-])OP(=O)([O-])OC[C@H]1O[C@@H](N2C=NC3=C(N)N=CN=C32)[C@H](O)[C@@H]1OP(=O)([O-])[O-]

The same reaction in each source database:
- BiGG: Nicotinamide adenine dinucleotide phosphate + 3(S)-Hydroxy-Docosa-13,16,19-All-Cis-Trienoyl Coenzyme A = H+ + Nicotinamide adenine dinucleotide phosphate - reduced + 3-Oxo-Docosa-13,16,19-All-Cis-Trienoyl Coenzyme A

Names: Very-Long-Chain 3-Oxoacyl Coenzyme A Reductase

Source identifiers: BiGG HMR_2541
MetaNetX MNXR158535
